# Ethylene-responsive transcription factor ESR1 with phosphate (Ethylene-responsive transcription factor ESR1, ESR1, UniProt Q9SAD4)

Organism: Arabidopsis thaliana
Modifications: Phosphate on ESR1

## Reactions it takes part in
Ethylene-responsive transcription factor ESR1 => Ethylene-responsive transcription factor ESR1 with phosphate; catalysed by cAMP-dependent protein kinase catalytic subunit beta